Organism: Bos taurus
Type: enzyme
EC: 6.1.1.3
General function: Translation, ribosomal structure and biogenesis
Specific function: Catalyzes the attachment of threonine to tRNA(Thr) in a two-step reaction: threonine is first activated by ATP to form Thr-AMP and then transferred to the acceptor end of tRNA(Thr). Also edits incorrectly charged tRNA(Thr) via its editing domain, at the post-transfer stage.

Associated metabolites:
L-Threonine

Protein: Probable threonyl-tRNA synthetase 2, cytoplasmic (gene TARSL2, UniProt A6QNM8, BMDBP00384)